infertility
Mus musculus, PhosphoSitePlus disease-associated sites

Proteins with other changes (1):
- Espl1 (extra spindle pole bodies 1, separase): S1121-p mutation of site (Ser1121Ala mutant mice are infertile); PMID 18232736
